Schematic representation of the hypothesis proposed for the B[a]P-mediated metabolic flux redistribution
Benzo[a]pyrene-induced metabolic shift from glycolysis to pentose phosphate pathway in the human bladder cancer cell line RT4. Nisha Verma, et al. Sci Rep. 2017;7:9773. PMC5575001, F6

Schematic representation of the hypothesis proposed for the B[a]P-mediated metabolic flux redistribution. B[a]P exposure leads to the disturbance in the cellular redox state and hence to an increase in NADPH content of the cells by redirecting the metabolic flux towards the pentose phosphate pathway (PPP). It is indicated by the down-regulation of glycolytic proteins and an up-regulation of PPP proteins. The grey boxes represent the differentially regulated proteins identified by 2D BN/SDS-PAGE gel electrophoresis, whereas the pink boxes represent the metabolites identified by GC-MS analysis. Abbreviations: G6PD: glucose-6-phosphate dehydrogenase, GPI: glucose-6-phosphate isomerase isoform 1, ALD: fructose 1,6-bisphosphate, LDH: lactate dehydrogenase, FABP4: adipocyte fatty acid binding protein, 6GPL: 6-phosphogluconolactonase, NME: nucleoside diphosphate kinase, ATIC bifunctional purine biosynthesis protein, IDH1: cytosolic isocitrate dehydrogenase, ALDH1L1: 10-formyltetrahydrofolate dehydrogenase, THF: tetrahydrofolate, GSH: glutathione.

Text mining of the figure suggests these Homo sapiens genes: LDHB, LDHC, LDHA, ATIC, GPI, G6PD
